penta-acyl trehalose (cpd16006) in ModelSEED biochemistry

formula C138H264O16, charge 0, mass 2176.0

BiGG pat

Formed in:
- TRHL + ocdca + 4 tri-methyl lignoceric acid <=> 5 H2O + penta-acyl trehalose (rxn10736)
- 5 H+ + TRHL + ocdca + 4 tri-methyl-lignoceric-acid-TB <=> 5 H2O + penta-acyl trehalose (rxn13517)